Kinetic measurements of one enzymatic reaction
Arabidopsis thaliana: L-galactonolactone dehydrogenase (EC 1.3.2.3), GLDH (Q9SU56). Source: l-Galactono-gamma-lactone dehydrogenase from Arabidopsis thaliana, a flavoprotein involved in vitamin C biosynthesis (PMID 18190525).
  - forward direction; rate law Substrate inhibition; recombinant; pH 8.8, 25 °C; kcat/Km(L-Galactono-1,4-lactone) 7.7e+05 M^-1 s^-1, Km(L-Galactono-1,4-lactone) 0.00017 ± 1e-05 M, concentration(L-Galactono-1,4-lactone) 5e-06 to 0.005 M, concentration(Ferricytochrome c) 5e-05 M, kcat 134 ± 5 s^-1, Ki(L-Galactono-1,4-lactone) 0.0164 M
  - forward direction; recombinant; pH 8.8, 25 °C; concentration(Ferricytochrome c) 1e-06 to 0.0002 M, kcat 151 ± 1 s^-1, kcat/Km(Ferricytochrome c) 4.4e+06 M^-1 s^-1, concentration(L-Galactono-1,4-lactone) 0.001 M, Km(Ferricytochrome c) 3.4e-05 ± 2e-06 M
  - forward direction

Reaction: 2 Ferricytochrome c + L-Galactono-1,4-lactone <-> 2 H+ + L-Ascorbate + 2 Ferrocytochrome c (SABIO-RK)